EC 1.14.14.111: 9beta-pimara-7,15-diene oxidase

Other names: 9beta-pimara-7,15-diene monooxygenase; CYP99A3
Class: Oxidoreductases (EC 1.-.-.-) > Acting on paired donors, with incorporation or reduction of molecular oxygen. The oxygen incorporated need not be derived from O2 (EC 1.14.-.-) > With reduced flavin or flavoprotein as one donor, and incorporation of one atom of oxygen (EC 1.14.14.-)
Reaction catalysed:
- 9beta-pimara-7,15-diene + 3 reduced [NADPH--hemoprotein reductase] + 3 O2 = 9beta-pimara-7,15-dien-19-oate + 3 oxidized [NADPH--hemoprotein reductase] + 4 H2O + 4 H(+)
Rhea reactions: 9beta-pimara-7,15-diene + 3 reduced [NADPH--hemoprotein reductase] + 3 O2 = 9beta-pimara-7,15-dien-19-oate + 3 oxidized [NADPH--hemoprotein reductase] + 4 H2O + 4 H(+) (RHEA:31951)
Comments:
- A cytochrome P450 (heme-thiolate) protein.
- The enzyme from rice (Oryza sativa) is involved in the biosynthesis of the phytoalexin momilactone.
- It also acts similarly on 9beta-stemod-13(17)-ene.
- Formerly EC 1.14.13.144.
Cofactors recorded on its proteins: heme (1)

Swiss-Prot proteins (1 in 1 organisms):
- Oryza sativa subsp. japonica (Rice): CYP99A3 (Q0JF01)
